Regulated entity: SYP
Type: protein
Organism: Homo sapiens
Identifier: P08247
Protein name: Synaptophysin

Curated causal relations that act on it:
- DNM1 (Dynamin-1) up-regulates the activity of SYP by binding.
  Evidence (PMID 10823955; Homo sapiens): The GTPase dynamin I is required for synaptic vesicle (SV) endocytosis. Our observation that dynamin binds to the SV protein synaptophysin in a Ca2+-dependent fashion suggested the possibility that a dynamin/synaptophysin complex functions in SV recycling.
- PKNOX1 (Homeobox protein PKNOX1) increases the expression of SYP by transcriptional regulation (indirect).
  Evidence (PMID 20864515; Homo sapiens): Prep1 overexpression in HepG2 liver cells upregulated SYP and SHP1 and inhibited insulin-induced IR and IRS1/2 phosphorylation and was accompanied by reduced glycogen content.